# 4-Chlorobiphenyl degradation (PW251361)

Organism: Pseudoxanthomonas spadix
Category: Metabolic

## Summary
4-chlorobiphenyl, a PCB and environmental pollutant, is degraded by bacteria e.g., Pseudoxanthomonas spadix a source of carbon and energy. 4-Chlorobiphenyl degradation in Pseudoxanthomonas spadix begins with the oxidation of 4-chlorobiphenyl by biphenyl 2,3-dioxygenase small subunit (BphA2) to form an intermediate compound, cis-2,3-Dihydro-2,3-dihydroxy-4'-chlorobiphenyl. This intermediate is then dehydrogenated to 2,3-Dihydroxy-4'-chlorobiphenyl, by 2,3-dihydroxy-2,3-dihydrophenylpropionate dehydrogenase. Subsequently, the compound is converted by 2,3-dihydroxybiphenyl-1,2-dioxygenase to form 2-Hydroxy-6-oxo-6-(4'-chlorophenyl)-hexa-2,4-dienoate, that is further degraded to produce compounds such as pyruvate and acetyl-COA which are essential for glycolysis and citrate cycle.

## Compounds and other labels in the diagram
2-oxopent-4-enoate; 4-hydroxy-2-oxopentanoate; Acetaldehyde; Acetyl-CoA; Coenzyme A; Hydrogen Ion; NAD; NADH; NADP; NADPH; Oxygen; Pyruvate; Pyruvic acid; Water